7-hydroxydodecanoyl-CoA (cpd32113) in ModelSEED biochemistry

formula C33H54N7O18P3S, charge -4, mass 961.807; SMILES CCCCCC(O)CCCCCC(=O)SCCNC(=O)CCNC(=O)[C@H](O)C(C)(C)COP(=O)([O-])OP(=O)([O-])OC[C@H]1O[C@@H](n2cnc3c(N)ncnc32)[C@H](O)[C@@H]1OP(=O)([O-])[O-]; InChIKey RXEDUSGPUQQZEW-XIRPNGCASA-J

Synonyms: 7-hydroxylauroyl-CoA

MetaCyc CPD-17638

Formed in:
- ATP + CoA + 7-hydroxydodecanoate <=> PPi + AMP + 7-hydroxydodecanoyl-CoA (rxn42506)
Consumed in:
- 3 H+ + 3 Malonyl-CoA + 7-hydroxydodecanoyl-CoA <=> 4 CoA + 3 CO2 + 2-(8-hydroxy-2-oxotridecyl)-6-oxopyran-4-olate (rxn44956)
- 2 NADPH + 2 H+ + 7-hydroxydodecanoyl-CoA <=> 2 NADP + CoA + dodecane-1,7-diol (rxn47988)